Category: Huntington-interacting Protein 14 (HIP14)
Organism: Homo sapiens
Source: TCDB, family

Members (5):
- GOLGA7, ZDHHC13, ZDHHC17, ZDHHC20, ZDHHC9